1,4-dichlorobenzene,NADH:oxygen oxidoreductase (1,2-hydroxylating)
KEGG reaction R05429

Equation:
1,4-Dichlorobenzene + Oxygen + NADH + H+ <=> 3,6-Dichloro-cis-1,2-dihydroxycyclohexa-3,5-diene + NAD+

Compounds:
- NAD+ (C00003, C21H28N7O14P2)
- NADH (C00004, C21H29N7O14P2)
- Oxygen (C00007, O2)
- H+ (C00080, H)
- 1,4-Dichlorobenzene (C07092, C6H4Cl2)
- 3,6-Dichloro-cis-1,2-dihydroxycyclohexa-3,5-diene (C07093, C6H6Cl2O2)

Substrate-product pairs:
- NAD+ / NADH (RC00001)
- 1,4-Dichlorobenzene / 3,6-Dichloro-cis-1,2-dihydroxycyclohexa-3,5-diene (RC00267)

Pathways:
- Chlorocyclohexane and chlorobenzene degradation (map00361)
- Metabolic pathways (map01100)
- Microbial metabolism in diverse environments (map01120)
- Degradation of aromatic compounds (map01220)

Enzymes:
- chlorobenzene dioxygenase (EC 1.14.12.26)

Orthologs:
- benzene/toluene/chlorobenzene dioxygenase subunit alpha (todC1, bedC1, K03268)
- benzene/toluene/chlorobenzene dioxygenase subunit beta (todC2, bedC2, K16268)
- benzene/toluene/chlorobenzene dioxygenase ferredoxin component (todB, tcbAc, K18089)
- benzene/toluene/chlorobenzene dioxygenase ferredoxin reductase component (todA, tcbAd, K18090)

Comment:
- chlorobenzene dioxygenase
